Pathway: 7,8-dihydroneopterin triphosphate biosynthesis
Organism: Pseudomonas aeruginosa (strain UCBPP-PA14)

Class: Cofactor biosynthesis

Sub-pathway: 7,8-dihydroneopterin triphosphate from GTP
Step 1 of 1: GTP cyclohydrolase FolE2, gene folE2 (PA14_73050), UniProt Q02DG9, EC 3.5.4.16
  GTP + H2O = 7,8-dihydroneopterin 3'-triphosphate + formate + H(+) [RHEA:17473]
  Evidence for the pathway: by sequence model
